tRNA pseudouridine synthase 10
KEGG ortholog K07583
Symbol: PUS10
EC: 5.4.99.25

## Functional classification
* KEGG Orthology (KO) > Brite Hierarchies > Protein families: genetic information processing > Transfer RNA biogenesis
* Enzymes > 5. Isomerases > 5.4  Intramolecular transferases > 5.4.99  Transferring other groups > 5.4.99.25  tRNA pseudouridine55 synthase
* Transfer RNA biogenesis > Eukaryotic type > tRNA modification factors > Psudouridine synthases

## Genes in model organisms
* Homo sapiens (human): PUS10
* Mus musculus (house mouse): Pus10
* Drosophila melanogaster (fruit fly): Pus10
* Caenorhabditis elegans (nematode): Y48C3A.20
* Arabidopsis thaliana (thale cress): AT1G20410
* Rattus norvegicus (rat): Pus10
* Danio rerio (zebrafish): pus10
* Oryza sativa japonica (Japanese rice): 4336659

## Cross-references
* COG: COG1258
* GO: 0009982

## References
* Gurha P and Gupta R. Archaeal Pus10 proteins can produce both pseudouridine 54 and 55 in tRNA. RNA 14:2521-7 (2008) doi:10.1261/rna.1276508
